Reaction: H2O + N-Succinyl-L-glutamine <-> L-Glutamine + Succinate (SABIO-RK)

Geobacillus kaustophilus: In linear amides (EC 3.5.1), GK0924 (Q5L1H1). Source: Evolution of enzymatic activities in the enolase superfamily: N-succinylamino acid racemase and a new pathway for the irreversible conversion of D- to L-amino acids (PMID 16584181).
  H2O + N-Succinyl-L-glutamine => L-Glutamine + Succinate; recombinant; pH 7.4, 25 °C; Km(N-Succinyl-L-glutamine) 0.089 ± 0.018 M, kcat/Km(N-Succinyl-L-glutamine) 7300 ± 1500 M^-1 s^-1, kcat 0.65 ± 0.04 s^-1